MNXR151858: UDP-N-acetylglucosamine-N-acetylmuramyl-(pentapeptide)pyrophosphoryl-undecaprenol N-acetylglucosamine transferase

Reaction: UDP + H(+) + Undecaprenyl-diphospho-N-acetylmuramoyl-(N-acetylglucosamine)-L-ala-D-glu-meso-2,6-diaminopimeloyl-D-ala-D-ala = UDP-N-acetyl-alpha-D-glucosamine + Undecaprenyl-diphospho-N-acetylmuramoyl-L-alanyl-D-glutamyl-meso-2,6-diaminopimeloyl-D-alanyl-D-alanine
Mass and charge balanced.
Compounds:
- UDP (MNXM1102128; chebi:58223), C9H11N2O12P2, charge -3, SMILES O=C1C=CN([C@@H]2O[C@H](COP(=O)([O-])OP(=O)([O-])[O-])[C@@H](O)[C@H]2O)C(=O)N1
- H(+) (MNXM1; mnx:PROTON), H, charge 1, SMILES [H+]
- Undecaprenyl-diphospho-N-acetylmuramoyl-(N-acetylglucosamine)-L-ala-D-glu-meso-2,6-diaminopimeloyl-D-ala-D-ala (MNXM739668; biggM:uaagmda), C95H152N8O28P2, charge -4, SMILES CC(=O)NC1C(OC2C(CO)OC(OP(=O)([O-])OP(=O)([O-])OCC=C(C)CCC=C(C)CCC=C(C)CCC=C(C)CCC=C(C)CCC=C(C)CCC=C(C)CCC=C(C)CCC=C(C)CCC=C(C)CCC=C(C)C)C(NC(C)=O)C2OC(C)C(=O)NC(C)C(=O)NC(CCC(=O)[O-])C(=O)NC(CCCC([NH3+])C(=O)[O-])C(=O)NC(C)C(=O)NC(C)C(=O)[O-])OC(CO)C(O)C1O
- UDP-N-acetyl-alpha-D-glucosamine (MNXM1104529; chebi:57705), C17H25N3O17P2, charge -2, SMILES CC(=O)N[C@H]1[C@@H](OP(=O)([O-])OP(=O)([O-])OC[C@H]2O[C@@H](N3C=CC(=O)NC3=O)[C@H](O)[C@@H]2O)O[C@H](CO)[C@@H](O)[C@@H]1O
- Undecaprenyl-diphospho-N-acetylmuramoyl-L-alanyl-D-glutamyl-meso-2,6-diaminopimeloyl-D-alanyl-D-alanine (MNXM732761; biggM:uagmda), C87H139N7O23P2, charge -4, SMILES CC(=O)NC1C(OP(=O)([O-])OP(=O)([O-])OCC=C(C)CCC=C(C)CCC=C(C)CCC=C(C)CCC=C(C)CCC=C(C)CCC=C(C)CCC=C(C)CCC=C(C)CCC=C(C)CCC=C(C)C)OC(CO)C(O)C1OC(C)C(=O)NC(C)C(=O)NC(CCC(=O)[O-])C(=O)NC(CCCC([NH3+])C(=O)[O-])C(=O)NC(C)C(=O)NC(C)C(=O)[O-]
EC numbers: 2.4.1.227 (undecaprenyldiphospho-muramoylpentapeptide beta-N-acetylglucosaminyltransferase)

The same reaction in each source database:
- BiGG UAGPT3 (UDP-N-acetylglucosamine-N-acetylmuramyl-(pentapeptide)pyrophosphoryl-undecaprenol N-acetylglucosamine transferase): H+ + Undecaprenyl-diphospho-N-acetylmuramoyl-(N-acetylglucosamine)-L-ala-D-glu-meso-2,6-diaminopimeloyl-D-ala-D-ala + UDP C9H11N2O12P2 = UDP-N-acetyl-D-glucosamine + Undecaprenyl-diphospho-N-acetylmuramoyl-L-alanyl-D-glutamyl-meso-2,6-diaminopimeloyl-D-alanyl-D-alanine
- VMH UAGPT3: UDP-N-acetyl-alpha-D-glucosamine(2-) + Undecaprenyl-diphospho-N-acetylmuramoyl-L-alanyl-D-glutamyl-meso-2,6-diaminopimeloyl-D-alanyl-D-alanine => h + UDP + Undecaprenyl-diphospho-N-acetylmuramoyl-(N-acetylglucosamine)-L-ala-D-glu-meso-2,6-diaminopimeloyl-D-ala-D-ala
